MNXR119588: glyceraldehyde-3-phosphate dehydrogenase [NAD(P)(+)]

Reaction: D-glyceraldehyde 3-phosphate (MNXM1372045) + NAD(P) (MNXM137) + H2O (WATER) = NAD(P)H (MNXM162231) + (2R)-3-phosphoglycerate (MNXM727604)
Not balanced or not checked.
Compounds:
- D-glyceraldehyde 3-phosphate (MNXM1372045; chebi:59776), C3H5O6P, charge -2, SMILES O=C[C@H](O)COP(=O)([O-])[O-]
- NAD(P) (MNXM137; metacycM:NAD-P-OR-NOP), C21H25N7O14P2*, charge -1, SMILES [*]O[C@@H]1[C@H](O)[C@@H](COP(=O)([O-])OP(=O)([O-])OC[C@H]2O[C@@H]([N+]3=CC=CC(C(N)=O)=C3)[C@H](O)[C@@H]2O)O[C@H]1N1C=NC2=C(N)N=CN=C21
- H2O (WATER; mnx:WATER), H2O, charge 0, SMILES [H]O[H]
- NAD(P)H (MNXM162231; metacycM:NADH-P-OR-NOP), C21H26N7O14P2*, charge -2, SMILES [*]O[C@@H]1[C@H](O)[C@@H](COP(=O)([O-])OP(=O)([O-])OC[C@H]2O[C@@H](N3C=CCC(C(N)=O)=C3)[C@H](O)[C@@H]2O)O[C@H]1N1C=NC2=C1N=CN=C2N
- (2R)-3-phosphoglycerate (MNXM727604; chebi:58272), C3H4O7P, charge -3, SMILES O=C([O-])[C@H](O)COP(=O)([O-])[O-]
EC numbers: 1.2.1.90 (glyceraldehyde-3-phosphate dehydrogenase [NAD(P)(+)])

The same reaction in each source database:
- MetaCyc RXN-15754: D-glyceraldehyde 3-phosphate + NAD(P)+ + H2O => 3-phospho-D-glycerate + NAD(P)H + 2 H+
- ModelSEED rxn40491: H2O + Glyceraldehyde3-phosphate + NAD-P-OR-NOP = 2 H+ + 3-Phosphoglycerate + NADH-P-OR-NOP
